Subunit: NDRG3
Organism: Homo sapiens

Complexes listed under this subunit:
1. NDRG3 x6 [PDB; PDB:6l4g, PDB:6l4b, PDB:6l4h]